Proposed mechanistic model for paradormancy release by PHC in grapevine buds
Hydrogen cyanamide breaks grapevine bud dormancy in the summer through transient activation of gene expression and accumulation of reactive oxygen and nitrogen species. Boonyawat Sudawan, et al. BMC Plant Biol. 2016;16:202. PMC5024461, F6

Proposed mechanistic model for paradormancy release by PHC in grapevine buds. Upon application, HC causes immediate cellular hypoxia through the action of released cyanide on aerobic respiration and inhibition of catalase activity and induces H2O2 production. ROS (O2•-, H2O2,.OH) and RNS (NO) are rapidly produced possibly by several enzymatic systems, such as NADPH oxidase, amine oxidase, nitrate reductase and arginine-nitric oxide synthase. H2O2 and ethylene act as signaling molecules activating genes involved in antioxidant defense systems. The antioxidant machinery and related pathways (e.g. FSD, POD, DOX, GPX, APX, AOX, HB, etc.) are upregulated to maintain ROS and RNS at sublethal levels to avoid PCD. H2O2 in the cell wall induces cell wall loosening and expansion. H2O2 also functions in anabolic, signaling and defense pathways and in the synthesis of the other ROSs,.OH in the presence of H2O2 and O2•- exerts a wall loosening effect, and H2O2 also drives peroxidase-mediated cross-linking of structural cell wall components. In the signal transduction pathway, ROS triggers the expression of ROS responsive genes. H2O2 and.OH activate Ca2+ channels and initiate a signal transduction and activate protein kinase activity, which in turn activates different transcription factors to regulate ROS scavenging and ROS producing pathways. Finally, these transcription factors control the downstream functional gene expression responsible for dormancy release and growth resumption in grapevine buds. The accumulation of ethylene in the buds promotes cell elongation and parenchyma formation by activating related ERFs

Possible Homo sapiens genes, matched automatically to the figure's text: GSTM1, HBS1L, GPX2
